Ortholog: polysaccharide biosynthesis protein PslA
KEGG ortholog K20997
Symbol: pslA

## Pathways
Exopolysaccharide biosynthesis (map00543)
Biofilm formation - Pseudomonas aeruginosa (map02025)

## Genes in model organisms
Pseudomonas aeruginosa PAO1: pslA
